Cav1.2 voltage-gated calcium channel complex, CACNA2D3-CACNB4 variant
Organism: Homo sapiens
Complex Portal accession: CPX-8871
Also called: Calcium channel, L type, cardiac muscle complex; Cardiac muscle dihydropyridin receptor complex; Cardiac muscle VGCC complex
Assembly: Heterotetramer

Voltage‐gated calcium channel which reacts to membrane depolarization by opening to allow Ca2+ to move down an electrochemical gradient. The L-type, high voltage-activated Cav1.2 channel is responsible for excitation-contraction (E-C) coupling of cardiac and, to some extent, smooth muscle. It relays an excitatory depolarization in the T-tubular membrane to the calcium release channel in the sarcoplasmatic membrane. More specifically, rapid depolarization-induced conformational changes of the complex stimulates calcium efflux from the sarcoplasmatic reticulum through the Ryanodine 2 complex (CPX-3156) calcium release channel, which subsequently triggers the contractile apparatus until the calcium concentration is reduced again due to re-uptake into the sarcoplasmic reticulum by the Ca2+-ATPase, ATP2A1 (O14983).

Properties: Total molecular mass of 540 kDa. The complex is comprised of two distinct portions, a heart-shaped body and a 'finger' domain extending from a density at the tip ('nose') of the body domain. The transmembrane regions of the alpha1 subunits all share the canonical voltage-gated ion channel fold, consisting of four homologous repeats, each containing six transmembrane helices (S1-S6), are interwoven in a domain-swapped manner. The four sets of S5 and S6 segments enclose the central pore domain, which is responsible for the selective Ca2+ permeation. The S1-S4 segments in each repeat constitute the voltage sensing domains that undergo conformational shifts in response to membrane potential changes, transmitting the electric signals to pore gating. Beta subunits bind via their guanylate kinase domain to the alpha1 subunit, increasing folding of the channels and protecting the channels from endoplasmic reticulum‐associated proteasomal degradation. The alpha2delta subunit produces an additional increase in current density. Calmodulin binds to the Q motif of CACNA1C and acts as a Ca2+ sensor. Ca(2+)/CaM mediates a negative feedback regulation of the channel. CaBP1 (Q9NZU7) antagonizes the action of calmodulin by binding to the same sites in the C-terminal domain of CACNA1C.

Gene Ontology: L-type voltage-gated calcium channel complex (GO:1990454); positive regulation of muscle contraction (GO:0045933); calcium ion binding (GO:0005509); voltage-gated calcium channel activity (GO:0005245); calcium ion transmembrane transport (GO:0070588)

Components:
- CACNB4 (Voltage-dependent L-type calcium channel subunit beta-4, UniProt O00305), 1 copy
- CACNA1C (Voltage-dependent L-type calcium channel subunit alpha-1C, UniProt Q13936), 1 copy
- CACNA2D3 processed chain (Voltage-dependent calcium channel subunit alpha-2/delta-3, UniProt Q8IZS8-PRO_0000304647), 1 copy
- CACNA2D3 processed chain (Voltage-dependent calcium channel subunit alpha-2/delta-3, UniProt Q8IZS8-PRO_0000304648), 1 copy

Disease: Timothy syndrome is a multi-system disorder characterized by cardiac, hand, facial and neurodevelopmental features that include QT prolongation, webbed fingers and toes, flattened nasal bridge, low-set ears, small upper jaw, thin upper lip, and characteristic features of autism or autistic spectrum disorders. Less than 20 cases have been reported worldwide. Timothy syndrome is caused by mutations in the CACNA1C gene and is inherited as autosomal dominant trait [MONDO:0010979].
Rhea reactions: RHEA:29671
Evidence: biological system reconstruction evidence based on homology evidence used in manual assertion (ECO:0005610)
References: PMID 16299511, PMID 34072954, PMID 27481713, PMID 15111104, PMID 16382099